RWDD4 (Homo sapiens): relations recorded in Comparative Toxicogenomics Database
Pathway Commons computed the links between genes from records about chemicals. Many just mean that two genes share a chemical or a treatment in the cited papers.

RWDD4 has its expression controlled by INS [PMID 28628672].
RWDD4 is affected by 3-isobutyl-1-methyl-7H-xanthine [PMID 28628672]; all-trans-retinoic acid [PMID 33167477]; aristolochic acid A [PMID 33212167]; atrazine [PMID 22378314]; bisphenol F [PMID 28628672]; copper(II) sulfate [PMID 19549813]; dexamethasone [PMID 28628672]; dicrotophos [PMID 28302478]; indometacin [PMID 28628672]; ozone [PMID 35430440]; pyrimidifen [PMID 33512557]; rotenone [PMID 33512557]; temozolomide [PMID 31758290]; valproic acid [PMID 29154799].